glycogen biosynthesis I (from ADP-D-Glucose)

Organisms with evidence: Saccharomyces cerevisiae, Homo sapiens, Arabidopsis thaliana, Bacillus subtilis, Pseudomonas aeruginosa, Escherichia coli str. K-12 substr. MG1655, Mycobacterium tuberculosis H37Rv, Bifidobacterium longum, Lactococcus lactis, Solanum tuberosum, Yersinia enterocolitica (type O:8), Synechocystis sp. PCC 6803, Chlamydomonas reinhardtii
Source: MetaCyc

Reactions in order:
1. D-glucopyranose 6-phosphate <=> α-D-glucopyranose 1-phosphate (EC 5.4.2.2; PHOSPHOGLUCMUT-RXN)
   enzyme: phosphoglucomutase [Saccharomyces cerevisiae], encoded by PGM2 (YMR105C); inhibited by Li+
   enzyme: phosphoglucomutase [Homo sapiens], encoded by PGM2 (MSTP006)
   enzyme: phosphoglucomutase [Arabidopsis thaliana], encoded by PGM (At5g51820)
   enzyme: phosphoglucomutase [Saccharomyces cerevisiae], encoded by PGM1 (YKL127W)
   enzyme: α-phosphoglucomutase [Bacillus subtilis], encoded by pgcA (BSU09310)
   enzyme: phosphoglucomutase [Pseudomonas aeruginosa], encoded by algC (PA5322); cofactors: Mg2+
   enzyme: α-phosphoglucomutase, gene not recorded (protein StpPGM)
   enzyme: phosphoglucomutase [Homo sapiens], encoded by PGM2 (MSTP006); activated by Mg2+ (allosteric)
   enzyme: phosphoglucomutase [Escherichia coli], encoded by pgm (b0688); cofactors: Mg2+; activated by α-glucose 1,6-bisphosphate, L-cysteine; inhibited by acetyl-CoA (noncompetitive), GTP (noncompetitive), Be2+, p-chloromercuribenzoate, α-glucose 1,6-bisphosphate (competitive), Mn2+, Fe2+, dTDP (noncompetitive), α-D-glucopyranose 1-phosphate (competitive), Cu+, coenzyme A (noncompetitive), Al3+; located in cytosol
   enzyme: phosphoglucomutase [Mycobacterium tuberculosis], encoded by pgmA (I6Y2G3); inhibited by β-D-fructose 2,6-bisphosphate (competitive); located in cytosol
   enzyme: phosphoglucomutase [Homo sapiens], encoded by PGM1 (P36871); cofactors: Mg2+; located in cytoplasm
   enzyme: phosphoglucomutase [Bifidobacterium longum], encoded by pgmA
   enzyme: phosphoglucomutase [Lactococcus lactis], encoded by pgmA
   enzyme: phosphoglucomutase [Solanum tuberosum], encoded by pgm II
   enzyme: phosphoglucomutase [Yersinia enterocolitica (type O:8)], encoded by pgm (A1JQP9)
2. H+ + α-D-glucopyranose 1-phosphate + ATP => ADP-α-D-glucose + diphosphate (EC 2.7.7.27; GLUC1PADENYLTRANS-RXN)
   enzyme: glucose 1-phosphate adenylyltransferase [Synechocystis sp. PCC 6803], encoded by glgC (slr1176)
   enzyme: ADP-glucose pyrophosphorylase, gene not recorded (protein ADP-glucose pyrophosphorylase small subunit + ADP-glucose pyrophosphorylase); activated by 3-phospho-D-glycerate (allosteric); inhibited by phosphate (allosteric)
   enzyme: ADP-glucose pyrophosphorylase [Arabidopsis thaliana], encoded by ApL1 (At5g19220) + ApS1 (At5g48300); activated by 3-phospho-D-glycerate (allosteric); inhibited by phosphate (allosteric)
   enzyme: glucose-1-phosphate adenylyltransferase [Escherichia coli], encoded by glgC (b3430); cofactors: Mg2+; activated by β-D-fructose 1,6-bisphosphate (allosteric), pyruvate, pyridoxal 5'-phosphate, hexanediol 1,6-bisphosphate (allosteric); inhibited by AMP (allosteric), diphosphate; located in cytosol
   enzyme: glucose-1-phosphate adenylyltransferase [Mycobacterium tuberculosis], encoded by glgC (Rv1213); cofactors: Mg2+; located in cytosol
   enzyme: ADP-glucose pyrophosphorylase [Chlamydomonas reinhardtii], encoded by STA6 (Q9LLL6)
   enzyme: ADP-glucose pyrophosphorylase [Chlamydomonas reinhardtii], encoded by STA1 (A8HS14); activated by 3-phospho-D-glycerate (allosteric)
   enzyme: ADP-glucose pyrophosphorylase [Chlamydomonas reinhardtii], encoded by STA6 (Q9LLL6) + STA1 (A8HS14); activated by 3-phospho-D-glycerate; inhibited by phosphate
   enzyme: glucose-1-phosphate adenylyltransferase [Solanum tuberosum], encoded by STGLL, STGLS
3. ADP-α-D-glucose + a (1→4)-α-D-glucan <=> ADP + a (1→4)-α-D-glucan (EC 2.4.1.21; GLYCOGENSYN-RXN)
   enzyme: glycogen synthase [Escherichia coli], encoded by glgA (b3429); inhibited by ADP (competitive); located in cytosol
   enzyme: starch synthase, gene not recorded (protein starch synthase I)
   enzyme: starch synthase [Arabidopsis thaliana], encoded by SS1 (At5g24300); located in chloroplast stroma
   enzyme: starch synthase [Chlamydomonas reinhardtii], encoded by STA3 (Q4U1D9)
   enzyme: starch synthase [Solanum tuberosum], encoded by potato starch synthase III (Q43846)
   enzyme: glycogen synthase [Solanum tuberosum], encoded by potato starch synthase I
4. a (1→4)-α-D-glucan => a glycogen (EC 2.4.1.18; GLYCOGEN-BRANCH-RXN)
   enzyme: 1,4-α-glucan branching enzyme [Escherichia coli], encoded by glgB (b3432); located in cytosol

Genes (21): PGM2, PGM, PGM1, pgcA, algC, pgm, pgmA, pgm II, glgC, ApL1, ApS1, STA6, STA1, STGLL, STGLS, glgA, SS1, STA3, potato starch synthase III, potato starch synthase I, glgB

Identifier: GLYCOGENSYNTH-PWY
Pathway class: Glycogen and Starch Biosynthesis
Expected taxonomic range: Bacteria
Key reactions: glycogen synthase
